Menaquinone biosynthesis in Azotobacter vinelandii (strain DJ / ATCC BAA-1303)

Class: Quinol/quinone metabolism

Sub-pathway: menaquinol from 1,4-dihydroxy-2-naphthoate
Step 2 of 2: Ubiquinone/menaquinone biosynthesis C-methyltransferase UbiE, gene ubiE (Avin_45410), UniProt C1DHS2, EC 2.1.1.163, 2.1.1.201
  a 2-demethylmenaquinol + S-adenosyl-L-methionine = a menaquinol + S-adenosyl-L-homocysteine + H(+) [RHEA:42640]
  a 2-methoxy-6-(all-trans-polyprenyl)benzene-1,4-diol + S-adenosyl-L-methionine = a 5-methoxy-2-methyl-3-(all-trans-polyprenyl)benzene-1,4-diol + S-adenosyl-L-homocysteine + H(+) [RHEA:28286]
  Evidence for the pathway: by sequence model
